Target: DYRK3
Organism: Homo sapiens
Identifier: O43781
Protein name: Dual specificity tyrosine-phosphorylation-regulated kinase 3

Regulation collected from pathway and interaction resources:
- DYRK3 (Dual specificity tyrosine-phosphorylation-regulated kinase 3) acts on DYRK3 [phosphoELM; PMID 12356771]
- AR (Androgen receptor) regulates transcription of DYRK3 [HTRIdb; PMID 20610535]
- ATF4 (Cyclic AMP-dependent transcription factor ATF-4) represses transcription of DYRK3 [SIGNOR; PMID 31066068]
- Small molecules without a cited paper, each acts on DYRK3: 216239, 3062316 [CancerDrugsDB]

Intercellular roles and location: intracellular, receptor
NetPath pathways: Epidermal growth factor receptor (EGFR)